Reaction: Isoniazid pyruvate (MNXM11917) + H2O (WATER) = H(+) (MNXM1) + pyruvate (MNXM23) + isoniazid (MNXM4018)
Mass and charge balanced.
Compounds:
- Isoniazid pyruvate (MNXM11917; chebi:80618), C9H9N3O3, charge 0, SMILES C/C(=N\NC(=O)C1=CC=NC=C1)C(=O)O
- H2O (WATER; mnx:WATER), H2O, charge 0, SMILES [H]O[H]
- H(+) (MNXM1; mnx:PROTON), H, charge 1, SMILES [H+]
- pyruvate (MNXM23; chebi:15361), C3H3O3, charge -1, SMILES CC(=O)C(=O)[O-]
- isoniazid (MNXM4018; chebi:6030), C6H7N3O, charge 0, SMILES NNC(=O)C1=CC=NC=C1

The same reaction in each source database:
- KEGG: Isoniazid + Pyruvate <=> Isoniazid pyruvate + H2O
- ModelSEED: Pyruvate + Isoniazid = H2O + Isoniazid pyruvate

Names: R08253

Source identifiers: KEGG R08253, ModelSEED rxn11781
MetaNetX MNXR111808
